perfluorooctane sulfonic acid (part 2 of 39)
Mus musculus, Comparative Toxicogenomics Database, MeSH C076994

- [perfluorooctane sulfonic acid co-treated with Cellulose] results in increased expression of ACOX1 mRNA (PMID 36331819)
- [perfluorooctane sulfonic acid co-treated with Dietary Fats co-treated with Dietary Carbohydrates] results in increased expression of ACOX1 protein (PMID 32991729)
- [perfluorooctane sulfonic acid co-treated with Inulin] results in increased expression of ACOX1 mRNA (PMID 36331819)
- [perfluorooctane sulfonic acid co-treated with Pectins] results in increased expression of ACOX1 mRNA (PMID 36331819)
- PPARA protein affects the reaction [perfluorooctane sulfonic acid results in increased expression of ACOX1 mRNA] (PMID 34861291)
- [perfluorooctane sulfonic acid co-treated with Cellulose] results in increased expression of ACOX2 mRNA (PMID 36331819)
- [perfluorooctane sulfonic acid co-treated with Cellulose] results in decreased expression of ACOX3 mRNA (PMID 36331819)
- [perfluorooctane sulfonic acid co-treated with Inulin] results in increased expression of ACP2 mRNA (PMID 36331819)
- [perfluorooctane sulfonic acid co-treated with Cellulose] results in increased expression of ACP6 mRNA (PMID 36331819)
- [perfluorooctane sulfonic acid co-treated with Cellulose] results in increased expression of ACSF2 mRNA (PMID 36331819)
- [perfluorooctane sulfonic acid co-treated with Inulin] results in increased expression of ACSF2 mRNA (PMID 36331819)
- [perfluorooctane sulfonic acid co-treated with Cellulose] results in increased expression of ACSF3 mRNA (PMID 36331819)
- [Dietary Fats co-treated with perfluorooctane sulfonic acid] results in increased expression of ACSL1 mRNA (PMID 32979393)
- [perfluorooctane sulfonic acid co-treated with Cellulose] results in decreased expression of ACSL1 mRNA (PMID 36331819)
- [perfluorooctane sulfonic acid co-treated with Inulin] results in increased expression of ACSL1 mRNA (PMID 36331819)
- perfluorooctane sulfonic acid promotes the reaction [Dietary Fats results in increased expression of ACSL1 protein] (PMID 32979393)
- [perfluorooctane sulfonic acid co-treated with Pectins] results in increased expression of ACSL4 mRNA (PMID 36331819)
- [perfluorooctane sulfonic acid co-treated with Cellulose] results in decreased expression of ACSL6 mRNA (PMID 36331819)
- [perfluorooctane sulfonic acid co-treated with Cellulose] results in decreased expression of ACSM3 mRNA (PMID 36331819)
- [perfluorooctane sulfonic acid co-treated with Inulin] results in increased expression of ACSS2 mRNA (PMID 36331819)
- [perfluorooctane sulfonic acid co-treated with Cellulose] results in decreased expression of ACSS3 mRNA (PMID 36331819)
- [perfluorooctane sulfonic acid co-treated with Inulin] results in increased expression of ACTA1 mRNA (PMID 36331819)
- [perfluorooctane sulfonic acid co-treated with Pectins] results in increased expression of ACTA2 mRNA (PMID 36331819)
- [perfluorooctane sulfonic acid co-treated with Cellulose] results in increased expression of ACTC1 mRNA (PMID 36331819)
- [perfluorooctane sulfonic acid co-treated with Cellulose] results in increased expression of ACTN1 mRNA (PMID 36331819)
- PP242 inhibits the reaction [perfluorooctane sulfonic acid results in decreased expression of ACTN2 protein] (PMID 32861759)
- [perfluorooctane sulfonic acid co-treated with Pectins] results in increased expression of ACTN3 mRNA (PMID 36331819)
- [perfluorooctane sulfonic acid co-treated with Cellulose] results in decreased expression of ACTN4 mRNA (PMID 36331819)
- [perfluorooctane sulfonic acid co-treated with Inulin] results in decreased expression of ACTN4 mRNA (PMID 36331819)
- [perfluorooctane sulfonic acid co-treated with Pectins] results in increased expression of ACVR1B mRNA (PMID 36331819)
- [perfluorooctane sulfonic acid co-treated with Cellulose] results in increased expression of ACYP1 mRNA (PMID 36331819)
- [perfluorooctane sulfonic acid co-treated with Cellulose] results in increased expression of ACYP2 mRNA (PMID 36331819)
- [perfluorooctane sulfonic acid co-treated with Inulin] results in increased expression of ACYP2 mRNA (PMID 36331819)
- [perfluorooctane sulfonic acid co-treated with Pectins] results in increased expression of ACYP2 mRNA (PMID 36331819)
- [perfluorooctane sulfonic acid co-treated with Pectins] results in increased expression of ADAM10 mRNA (PMID 36331819)
- [perfluorooctane sulfonic acid co-treated with Cellulose] results in increased expression of ADAM11 mRNA (PMID 36331819)
- [perfluorooctane sulfonic acid co-treated with Inulin] results in increased expression of ADAM11 mRNA (PMID 36331819)
- [perfluorooctane sulfonic acid co-treated with Pectins] results in increased expression of ADAM11 mRNA (PMID 36331819)
- [perfluorooctane sulfonic acid co-treated with Inulin] results in decreased expression of ADAM19 mRNA (PMID 36331819)
- [perfluorooctane sulfonic acid co-treated with Cellulose] results in decreased expression of ADAM22 mRNA (PMID 36331819)
- [perfluorooctane sulfonic acid co-treated with Inulin] results in decreased expression of ADAM23 mRNA (PMID 36331819)
- [perfluorooctane sulfonic acid co-treated with Pectins] results in decreased expression of ADAM23 mRNA (PMID 36331819)
- [perfluorooctane sulfonic acid co-treated with Cellulose] results in increased expression of ADAM32 mRNA (PMID 36331819)
- [perfluorooctane sulfonic acid co-treated with Cellulose] results in increased expression of ADAM8 mRNA (PMID 36331819)
- [perfluorooctane sulfonic acid co-treated with Cellulose] results in decreased expression of ADAM9 mRNA (PMID 36331819)
- [perfluorooctane sulfonic acid co-treated with Inulin] results in increased expression of ADAMDEC1 mRNA (PMID 36331819)
- [perfluorooctane sulfonic acid co-treated with Cellulose] results in decreased expression of ADAMTS1 mRNA (PMID 36331819)
- [perfluorooctane sulfonic acid co-treated with Inulin] results in decreased expression of ADAMTS1 mRNA (PMID 36331819)
- [perfluorooctane sulfonic acid co-treated with Cellulose] results in increased expression of ADAMTS13 mRNA (PMID 36331819)
- [perfluorooctane sulfonic acid co-treated with Pectins] results in increased expression of ADAMTS14 mRNA (PMID 36331819)
- [perfluorooctane sulfonic acid co-treated with Inulin] results in decreased expression of ADAMTS2 mRNA (PMID 36331819)
- [perfluorooctane sulfonic acid co-treated with Inulin] results in decreased expression of ADAMTS4 mRNA (PMID 36331819)
- [perfluorooctane sulfonic acid co-treated with Inulin] results in decreased expression of ADAMTS5 mRNA (PMID 36331819)
- [perfluorooctane sulfonic acid co-treated with Cellulose] results in increased expression of ADAMTS7 mRNA (PMID 36331819)
- [perfluorooctane sulfonic acid co-treated with Inulin] results in decreased expression of ADAMTSL2 mRNA (PMID 36331819)
- [perfluorooctane sulfonic acid co-treated with Inulin] results in decreased expression of ADAMTSL3 mRNA (PMID 36331819)
- [perfluorooctane sulfonic acid co-treated with Inulin] results in decreased expression of ADAP2OS mRNA (PMID 36331819)
- [perfluorooctane sulfonic acid co-treated with Cellulose] results in decreased expression of ADAR mRNA (PMID 36331819)
- [perfluorooctane sulfonic acid co-treated with Inulin] results in decreased expression of ADAR mRNA (PMID 36331819)
- [perfluorooctane sulfonic acid co-treated with Pectins] results in decreased expression of ADAR mRNA (PMID 36331819)
- [perfluorooctane sulfonic acid co-treated with Cellulose] results in increased expression of ADARB1 mRNA (PMID 36331819)
- [perfluorooctane sulfonic acid co-treated with Cellulose] results in decreased expression of ADCK2 mRNA (PMID 36331819)
- [perfluorooctane sulfonic acid co-treated with Cellulose] results in decreased expression of ADCY1 mRNA (PMID 36331819)
- [perfluorooctane sulfonic acid co-treated with Inulin] results in decreased expression of ADCY1 mRNA (PMID 36331819)
- [perfluorooctane sulfonic acid co-treated with Cellulose] results in decreased expression of ADCY3 mRNA (PMID 36331819)
- [perfluorooctane sulfonic acid co-treated with Cellulose] results in decreased expression of ADCY6 mRNA (PMID 36331819)
- [perfluorooctane sulfonic acid co-treated with Inulin] results in decreased expression of ADCY7 mRNA (PMID 36331819)
- [perfluorooctane sulfonic acid co-treated with Cellulose] results in decreased expression of ADCY9 mRNA (PMID 36331819)
- [perfluorooctane sulfonic acid co-treated with Cellulose] results in decreased expression of ADGRA3 mRNA (PMID 36331819)
- [perfluorooctane sulfonic acid co-treated with Cellulose] results in decreased expression of ADGRF1 mRNA (PMID 36331819)
- [perfluorooctane sulfonic acid co-treated with Inulin] results in decreased expression of ADGRF1 mRNA (PMID 36331819)
- [perfluorooctane sulfonic acid co-treated with Pectins] results in decreased expression of ADGRF1 mRNA (PMID 36331819)
- [perfluorooctane sulfonic acid co-treated with Inulin] results in decreased expression of ADGRG1 mRNA (PMID 36331819)
- [perfluorooctane sulfonic acid co-treated with Pectins] results in increased expression of ADGRG2 mRNA (PMID 36331819)
- [perfluorooctane sulfonic acid co-treated with Cellulose] results in increased expression of ADGRG3 mRNA (PMID 36331819)
- [perfluorooctane sulfonic acid co-treated with Cellulose] results in decreased expression of ADGRV1 mRNA (PMID 36331819)
- [perfluorooctane sulfonic acid co-treated with Inulin] results in decreased expression of ADGRV1 mRNA (PMID 36331819)
- [perfluorooctane sulfonic acid co-treated with Pectins] results in decreased expression of ADGRV1 mRNA (PMID 36331819)
- [perfluorooctane sulfonic acid co-treated with Cellulose] results in increased expression of ADH1 mRNA (PMID 36331819)
- [perfluorooctane sulfonic acid co-treated with Ethanol] results in increased expression of ADH1 mRNA (PMID 40347464)
- [perfluorooctane sulfonic acid co-treated with Inulin] results in increased expression of ADH1 mRNA (PMID 36331819)
- [perfluorooctane sulfonic acid co-treated with Pectins] results in increased expression of ADH1 mRNA (PMID 36331819)
- [perfluorooctane sulfonic acid co-treated with Cellulose] results in decreased expression of ADH4 mRNA (PMID 36331819)
- [perfluorooctane sulfonic acid co-treated with Ethanol] results in increased expression of ADH5 mRNA (PMID 40347464)
- [perfluorooctane sulfonic acid co-treated with Cellulose] results in decreased expression of ADH6-PS1 mRNA (PMID 36331819)
- [perfluorooctane sulfonic acid co-treated with Cellulose] results in decreased expression of ADH7 mRNA (PMID 36331819)
- [perfluorooctane sulfonic acid co-treated with Pectins] results in decreased expression of ADH7 mRNA (PMID 36331819)
- [perfluorooctane sulfonic acid co-treated with Cellulose] results in increased expression of ADHFE1 mRNA (PMID 36331819)
- [perfluorooctane sulfonic acid co-treated with Inulin] results in increased expression of ADHFE1 mRNA (PMID 36331819)
- [perfluorooctane sulfonic acid co-treated with Pectins] results in increased expression of ADHFE1 mRNA (PMID 36331819)
- [Dietary Fats co-treated with perfluorooctanoic acid co-treated with perfluorooctane sulfonic acid co-treated with perfluorohexanesulfonic acid] results in increased expression of ADIPOQ protein (PMID 34464680)
- Dietary Fats inhibits the reaction [[perfluorooctanoic acid co-treated with perfluorooctane sulfonic acid co-treated with perfluorohexanesulfonic acid] results in increased expression of ADIPOQ protein] (PMID 34464680)
- [perfluorooctane sulfonic acid co-treated with perfluorooctanoic acid co-treated with perfluoro-n-nonanoic acid co-treated with perfluorohexanesulfonic acid co-treated with ammonium 2,3,3,3-tetrafluoro-2-(heptafluoropropoxy)-propanoate] results in increased expression of ADIPOQ mRNA (PMID 39111555)
- [perfluorooctanoic acid co-treated with perfluorooctane sulfonic acid co-treated with perfluorohexanesulfonic acid co-treated with Dietary Fats] results in increased expression of ADIPOQ protein (PMID 34464680)
- [perfluorooctanoic acid co-treated with perfluorooctane sulfonic acid co-treated with perfluorohexanesulfonic acid] results in increased expression of ADIPOQ protein (PMID 34464680)
- [perfluorooctane sulfonic acid co-treated with Cellulose] results in decreased expression of ADIPOR2 mRNA (PMID 36331819)
- [perfluorooctane sulfonic acid co-treated with Cellulose] results in decreased expression of ADK mRNA (PMID 36331819)
- [perfluorooctane sulfonic acid co-treated with Cellulose] results in increased expression of ADORA1 mRNA (PMID 36331819)
- [perfluorooctane sulfonic acid co-treated with Pectins] results in increased expression of ADORA1 mRNA (PMID 36331819)
- [perfluorooctane sulfonic acid co-treated with Inulin] results in decreased expression of ADPRH mRNA (PMID 36331819)
- [perfluorooctane sulfonic acid co-treated with Cellulose] results in increased expression of ADPRHL2 mRNA (PMID 36331819)
- [perfluorooctane sulfonic acid co-treated with Cellulose] results in increased expression of ADPRM mRNA (PMID 36331819)
- [perfluorooctane sulfonic acid co-treated with Cellulose] results in decreased expression of ADRA1A mRNA (PMID 36331819)
- [perfluorooctane sulfonic acid co-treated with Inulin] results in increased expression of ADRA1B mRNA (PMID 36331819)
- [perfluorooctane sulfonic acid co-treated with Inulin] results in decreased expression of ADRA2A mRNA (PMID 36331819)
- [perfluorooctane sulfonic acid co-treated with Cellulose] results in increased expression of ADRM1 mRNA (PMID 36331819)
- [perfluorooctane sulfonic acid co-treated with Cellulose] results in increased expression of ADSL mRNA (PMID 36331819)
- [perfluorooctane sulfonic acid co-treated with Cellulose] results in increased expression of ADSS1 mRNA (PMID 36331819)
- [perfluorooctane sulfonic acid co-treated with Inulin] results in increased expression of ADSS1 mRNA (PMID 36331819)
- [perfluorooctane sulfonic acid co-treated with Pectins] results in increased expression of ADSS1 mRNA (PMID 36331819)
- [perfluorooctane sulfonic acid co-treated with Cellulose] results in increased expression of ADSS2 mRNA (PMID 36331819)
- [perfluorooctane sulfonic acid co-treated with Inulin] results in increased expression of ADSS2 mRNA (PMID 36331819)
- [perfluorooctane sulfonic acid co-treated with Pectins] results in increased expression of ADSS2 mRNA (PMID 36331819)
- PPARA protein affects the reaction [perfluorooctane sulfonic acid results in increased expression of ADTRP mRNA] (PMID 28558994)
- [perfluorooctane sulfonic acid co-treated with Cellulose] results in increased expression of AEBP2 mRNA (PMID 36331819)
- [perfluorooctane sulfonic acid co-treated with Pectins] results in increased expression of AEBP2 mRNA (PMID 36331819)
- [perfluorooctane sulfonic acid co-treated with Cellulose] results in decreased expression of AFF1 mRNA (PMID 36331819)
- [perfluorooctane sulfonic acid co-treated with Cellulose] results in decreased expression of AFF4 mRNA (PMID 36331819)
- [perfluorooctane sulfonic acid co-treated with Cellulose] results in increased expression of AFG3L1 mRNA (PMID 36331819)
- [perfluorooctane sulfonic acid co-treated with Inulin] results in increased expression of AFG3L1 mRNA (PMID 36331819)
- [perfluorooctane sulfonic acid co-treated with Cellulose] results in increased expression of AFG3L2 mRNA (PMID 36331819)
- [perfluorooctane sulfonic acid co-treated with Cellulose] results in decreased expression of AFM mRNA (PMID 36331819)
- [perfluorooctane sulfonic acid co-treated with Pectins] results in decreased expression of AFM mRNA (PMID 36331819)
- [perfluorooctane sulfonic acid co-treated with Inulin] results in increased expression of AFMID mRNA (PMID 36331819)
- [perfluorooctane sulfonic acid co-treated with Pectins] results in increased expression of AGA mRNA (PMID 36331819)
- [perfluorooctane sulfonic acid co-treated with Cellulose] results in decreased expression of AGAP2 mRNA (PMID 36331819)
- [perfluorooctane sulfonic acid co-treated with Inulin] results in decreased expression of AGAP2 mRNA (PMID 36331819)
- [perfluorooctane sulfonic acid co-treated with Inulin] results in decreased expression of AGBL5 mRNA (PMID 36331819)
- [perfluorooctane sulfonic acid co-treated with Cellulose] results in decreased expression of AGGF1 mRNA (PMID 36331819)
- [perfluorooctane sulfonic acid co-treated with Pectins] results in decreased expression of AGGF1 mRNA (PMID 36331819)
- [perfluorooctane sulfonic acid co-treated with Cellulose] results in decreased expression of AGO1 mRNA (PMID 36331819)
- [perfluorooctane sulfonic acid co-treated with Pectins] results in decreased expression of AGO1 mRNA (PMID 36331819)
- [perfluorooctane sulfonic acid co-treated with Inulin] results in decreased expression of AGO3 mRNA (PMID 36331819)
- [perfluorooctane sulfonic acid co-treated with Cellulose] results in decreased expression of AGPAT2 mRNA (PMID 36331819)
- [perfluorooctane sulfonic acid co-treated with Inulin] results in decreased expression of AGPAT2 mRNA (PMID 36331819)
- [perfluorooctane sulfonic acid co-treated with Pectins] results in decreased expression of AGPAT2 mRNA (PMID 36331819)
- [perfluorooctane sulfonic acid co-treated with Cellulose] results in increased expression of AGPAT5 mRNA (PMID 36331819)
- [perfluorooctane sulfonic acid co-treated with Pectins] results in increased expression of AGPAT5 mRNA (PMID 36331819)
- [perfluorooctane sulfonic acid co-treated with Inulin] results in decreased expression of AGRN mRNA (PMID 36331819)
- [perfluorooctane sulfonic acid co-treated with Pectins] results in decreased expression of AGRN mRNA (PMID 36331819)
- [perfluorooctane sulfonic acid co-treated with Cellulose] results in decreased expression of AGT mRNA (PMID 36331819)
- [perfluorooctane sulfonic acid co-treated with Cellulose] results in decreased expression of AGTR1A mRNA (PMID 36331819)
- [perfluorooctane sulfonic acid co-treated with Inulin] results in decreased expression of AGTR1A mRNA (PMID 36331819)
- [perfluorooctane sulfonic acid co-treated with Pectins] results in decreased expression of AGTR1A mRNA (PMID 36331819)
- [perfluorooctane sulfonic acid co-treated with Cellulose] results in decreased expression of AGXT mRNA (PMID 36331819)
- [perfluorooctane sulfonic acid co-treated with Inulin] results in decreased expression of AGXT mRNA (PMID 36331819)
- [perfluorooctane sulfonic acid co-treated with Pectins] results in decreased expression of AGXT mRNA (PMID 36331819)
- [perfluorooctane sulfonic acid co-treated with Cellulose] results in increased expression of AGXT2 mRNA (PMID 36331819)
- [perfluorooctane sulfonic acid co-treated with Inulin] results in increased expression of AGXT2 mRNA (PMID 36331819)
- [perfluorooctane sulfonic acid co-treated with Pectins] results in increased expression of AGXT2 mRNA (PMID 36331819)
- [perfluorooctane sulfonic acid co-treated with Cellulose] results in decreased expression of AHCY mRNA (PMID 36331819)
- [perfluorooctane sulfonic acid co-treated with Cellulose] results in increased expression of AHSA1 mRNA (PMID 36331819)
- [perfluorooctane sulfonic acid co-treated with Cellulose] results in decreased expression of AHSG mRNA (PMID 36331819)
- [perfluorooctane sulfonic acid co-treated with Inulin] results in decreased expression of AHSG mRNA (PMID 36331819)
- [perfluorooctane sulfonic acid co-treated with Pectins] results in decreased expression of AHSG mRNA (PMID 36331819)
- [perfluorooctane sulfonic acid co-treated with Pectins] results in increased expression of AIDA mRNA (PMID 36331819)
- [perfluorooctane sulfonic acid co-treated with Cellulose] results in increased expression of AIF1 mRNA (PMID 36331819)
- [perfluorooctane sulfonic acid co-treated with Inulin] results in decreased expression of AIF1L mRNA (PMID 36331819)
- [perfluorooctane sulfonic acid co-treated with Cellulose] results in increased expression of AIFM1 mRNA (PMID 36331819)
- [perfluorooctane sulfonic acid co-treated with Inulin] results in increased expression of AIFM1 mRNA (PMID 36331819)
- [perfluorooctane sulfonic acid co-treated with Cellulose] results in increased expression of AIFM2 mRNA (PMID 36331819)
- [perfluorooctane sulfonic acid co-treated with Inulin] results in increased expression of AIFM2 mRNA (PMID 36331819)
- [perfluorooctane sulfonic acid co-treated with Inulin] results in increased expression of AIFM3 mRNA (PMID 36331819)
- [perfluorooctane sulfonic acid co-treated with Cellulose] results in increased expression of AIG1 mRNA (PMID 36331819)
- [perfluorooctane sulfonic acid co-treated with Pectins] results in increased expression of AIG1 mRNA (PMID 36331819)
- AIM2 gene mutant form inhibits the reaction [perfluorooctane sulfonic acid results in increased activity of CASP1 protein] (PMID 34006824)
- AIM2 gene mutant form inhibits the reaction [perfluorooctane sulfonic acid results in increased secretion of IL1B protein] (PMID 34006824)
- AIM2 gene mutant form results in decreased susceptibility to perfluorooctane sulfonic acid (PMID 34006824)
- [perfluorooctane sulfonic acid co-treated with Pectins] results in increased expression of AJAP1 mRNA (PMID 36331819)
- [perfluorooctane sulfonic acid co-treated with Cellulose] results in increased expression of AJUBA mRNA (PMID 36331819)
- [perfluorooctane sulfonic acid co-treated with Pectins] results in increased expression of AJUBA mRNA (PMID 36331819)
- [perfluorooctane sulfonic acid co-treated with Cellulose] results in decreased expression of AKAP1 mRNA (PMID 36331819)
- [perfluorooctane sulfonic acid co-treated with Pectins] results in decreased expression of AKAP1 mRNA (PMID 36331819)
- [perfluorooctane sulfonic acid co-treated with Cellulose] results in decreased expression of AKAP13 mRNA (PMID 36331819)
- [perfluorooctane sulfonic acid co-treated with Inulin] results in decreased expression of AKAP13 mRNA (PMID 36331819)
- [perfluorooctane sulfonic acid co-treated with Pectins] results in decreased expression of AKAP13 mRNA (PMID 36331819)
- [perfluorooctane sulfonic acid co-treated with Cellulose] results in increased expression of AKAP7 mRNA (PMID 36331819)
- [perfluorooctane sulfonic acid co-treated with Cellulose] results in increased expression of AKIP1 mRNA (PMID 36331819)
- [perfluorooctane sulfonic acid co-treated with Inulin] results in increased expression of AKIP1 mRNA (PMID 36331819)
- [perfluorooctane sulfonic acid co-treated with Pectins] results in increased expression of AKIP1 mRNA (PMID 36331819)
- [perfluorooctane sulfonic acid co-treated with Cellulose] results in decreased expression of AKIRIN1 mRNA (PMID 36331819)
- [perfluorooctane sulfonic acid co-treated with Cellulose] results in increased expression of AKR1A1 mRNA (PMID 36331819)
- [perfluorooctane sulfonic acid co-treated with Inulin] results in increased expression of AKR1A1 mRNA (PMID 36331819)
- [perfluorooctane sulfonic acid co-treated with Pectins] results in increased expression of AKR1A1 mRNA (PMID 36331819)
- [perfluorooctane sulfonic acid co-treated with Cellulose] results in increased expression of AKR1B1 mRNA (PMID 36331819)
- [perfluorooctane sulfonic acid co-treated with Inulin] results in increased expression of AKR1B1 mRNA (PMID 36331819)
- [perfluorooctane sulfonic acid co-treated with Cellulose] results in increased expression of AKR1B7 mRNA (PMID 36331819)
- [perfluorooctane sulfonic acid co-treated with Inulin] results in increased expression of AKR1B7 mRNA (PMID 36331819)
- [perfluorooctane sulfonic acid co-treated with Pectins] results in increased expression of AKR1B7 mRNA (PMID 36331819)
- [perfluorooctane sulfonic acid co-treated with Inulin] results in decreased expression of AKR1B8 mRNA (PMID 36331819)
- [perfluorooctane sulfonic acid co-treated with Inulin] results in increased expression of AKR1C12 mRNA (PMID 36331819)
- [perfluorooctane sulfonic acid co-treated with Inulin] results in increased expression of AKR1C13 mRNA (PMID 36331819)
- [perfluorooctane sulfonic acid co-treated with Inulin] results in increased expression of AKR1C14 mRNA (PMID 36331819)
- [perfluorooctane sulfonic acid co-treated with Pectins] results in increased expression of AKR1C14 mRNA (PMID 36331819)
- [perfluorooctane sulfonic acid co-treated with Inulin] results in decreased expression of AKR1C18 mRNA (PMID 36331819)
- [perfluorooctane sulfonic acid co-treated with Cellulose] results in increased expression of AKR1C19 mRNA (PMID 36331819)
- [perfluorooctane sulfonic acid co-treated with Inulin] results in increased expression of AKR1C19 mRNA (PMID 36331819)
- [perfluorooctane sulfonic acid co-treated with Pectins] results in increased expression of AKR1C19 mRNA (PMID 36331819)
- [perfluorooctane sulfonic acid co-treated with Cellulose] results in decreased expression of AKR1C20 mRNA (PMID 36331819)
- [perfluorooctane sulfonic acid co-treated with Pectins] results in decreased expression of AKR1C20 mRNA (PMID 36331819)
- [perfluorooctane sulfonic acid co-treated with Pectins] results in decreased expression of AKR1C6 mRNA (PMID 36331819)
- [perfluorooctane sulfonic acid co-treated with Inulin] results in increased expression of AKR1D1 mRNA (PMID 36331819)
- [perfluorooctane sulfonic acid co-treated with Pectins] results in increased expression of AKR1D1 mRNA (PMID 36331819)
- [perfluorooctane sulfonic acid co-treated with Pectins] results in increased expression of AKR1E1 mRNA (PMID 36331819)
- [perfluorooctane sulfonic acid co-treated with Inulin] results in increased expression of AKR7A5 mRNA (PMID 36331819)
- perfluorooctane sulfonic acid promotes the reaction [ITPR1 protein binds to AKT1 protein] (PMID 28288859)
- [perfluorooctane sulfonic acid co-treated with Cellulose] results in increased expression of AKT1S1 mRNA (PMID 36331819)
- [perfluorooctane sulfonic acid co-treated with Cellulose] results in decreased expression of AKT2 mRNA (PMID 36331819)
- [perfluorooctane sulfonic acid co-treated with Inulin] results in decreased expression of AKT2 mRNA (PMID 36331819)
- [perfluorooctane sulfonic acid co-treated with Inulin] results in increased expression of ALAD mRNA (PMID 36331819)
- [perfluorooctane sulfonic acid co-treated with Cellulose] results in increased expression of ALAS1 mRNA (PMID 36331819)
- [perfluorooctane sulfonic acid co-treated with Inulin] results in increased expression of ALAS1 mRNA (PMID 36331819)
- [perfluorooctane sulfonic acid co-treated with Cellulose] results in decreased expression of ALAS2 mRNA (PMID 36331819)
- [perfluorooctane sulfonic acid co-treated with Inulin] results in increased expression of ALAS2 mRNA (PMID 36331819)
- [perfluorooctanoic acid co-treated with perfluorooctane sulfonic acid co-treated with perfluoro-n-nonanoic acid co-treated with perfluorohexanesulfonic acid co-treated with ammonium 2,3,3,3-tetrafluoro-2-(heptafluoropropoxy)-propanoate] results in decreased expression of ALAS2 mRNA (PMID 36270329)
- [perfluorooctane sulfonic acid co-treated with Cellulose] results in decreased expression of ALB mRNA (PMID 36331819)
- [perfluorooctane sulfonic acid co-treated with Inulin] results in decreased expression of ALB mRNA (PMID 36331819)
- [perfluorooctane sulfonic acid co-treated with Pectins] results in decreased expression of ALB mRNA (PMID 36331819)
- perfluorooctane sulfonic acid promotes the reaction [Ethanol results in increased expression of ALB mRNA] (PMID 40347464)
- [perfluorooctane sulfonic acid co-treated with Inulin] results in decreased expression of ALCAM mRNA (PMID 36331819)
- [perfluorooctane sulfonic acid co-treated with Cellulose] results in increased expression of ALDH1A1 mRNA (PMID 36331819)
- [perfluorooctane sulfonic acid co-treated with Ethanol] results in increased expression of ALDH1A1 mRNA (PMID 40347464)
- [perfluorooctane sulfonic acid co-treated with Inulin] results in increased expression of ALDH1A1 mRNA (PMID 36331819)
- [perfluorooctane sulfonic acid co-treated with Pectins] results in increased expression of ALDH1A1 mRNA (PMID 36331819)
- [perfluorooctane sulfonic acid co-treated with Cellulose] results in increased expression of ALDH1A7 mRNA (PMID 36331819)
- [perfluorooctane sulfonic acid co-treated with Inulin] results in increased expression of ALDH1A7 mRNA (PMID 36331819)
- [perfluorooctane sulfonic acid co-treated with Pectins] results in increased expression of ALDH1A7 mRNA (PMID 36331819)
- [perfluorooctane sulfonic acid co-treated with Cellulose] results in increased expression of ALDH1B1 mRNA (PMID 36331819)
- [perfluorooctane sulfonic acid co-treated with Inulin] results in decreased expression of ALDH1B1 mRNA (PMID 36331819)
- PPARA protein promotes the reaction [perfluorooctane sulfonic acid results in decreased expression of ALDH1L1 mRNA] (PMID 20936131)
- [perfluorooctane sulfonic acid co-treated with Cellulose] results in decreased expression of ALDH2 mRNA (PMID 36331819)
- [perfluorooctane sulfonic acid co-treated with Ethanol] results in increased expression of ALDH2 mRNA (PMID 40347464)
- [perfluorooctane sulfonic acid co-treated with Pectins] results in decreased expression of ALDH2 mRNA (PMID 36331819)
- [Dietary Fats co-treated with perfluorooctane sulfonic acid] results in increased expression of ALDH3A2 mRNA (PMID 32979393)
- [perfluorooctane sulfonic acid co-treated with Cellulose] results in increased expression of ALDH3A2 mRNA (PMID 36331819)
- [perfluorooctane sulfonic acid co-treated with Dietary Fats co-treated with Dietary Carbohydrates] results in increased expression of ALDH3A2 protein (PMID 32991729)
